SMARCA1
Type: protein
Organism: Homo sapiens
Identifier: P28370
Protein name: SWI/SNF-related matrix-associated actin-dependent regulator of chromatin subfamily A member 1

Targets:
1. SMARCA1 is a component of HNuRF (complex). PMID 14609955
2. SMARCA1 represses the expression of ST7 by transcriptional regulation. PMID 15485929